FAP: IL4/IL13 induction
Organism: Homo sapiens
SIGNOR pathway: SIGNOR-FapIL4View

Eosinophils are the main source of IL4 and IL13. These cytokines are able to activate fibro/adipogenic progenitors making them secrete a number of cytokines and growth factors important for satellite cell differentiation. IL4R acts through STAT6 transcription factor to transcribe a number of genes involved in muscle regeneration. The IL4R pathway is also able to repress the adipogenic fate of FAPs through the inhibition of PPAR gamma, a master regulator of adipogenesis.

Causal relations, from stimulus to outcome:
IL4 (Interleukin-4) up-regulates the activity of IL4R by binding.
  Evidence (PMID 18852293; Homo sapiens, macrophage): IL-4 signals through the type I (IL-4Ralpha/common gamma-chain [gammac]) and the type II (IL-4Ralpha/-13Ralpha1) IL-4 receptors, whereas IL-13 utilizes only the type II receptor.

IL4 up-regulates IL4R by binding.
  Evidence (PMID 10219247; in vitro): Nterleukin-4 (il-4) is a principal regulatory cytokine during an immune response and a crucial determinant for allergy and asthma. Il-4 binds with high affinity and specificity to the ectodomain of the il-4 receptor alpha chain (il4-bp).
  Evidence (PMID 12704343; Homo sapiens): IL-4R Is a 140-kd protein that binds il-4 with high affinity

IL13 (Interleukin-13) up-regulates the activity of IL4R by binding.
  Evidence (PMID 19880493; Homo sapiens): IL-4 and IL-13 have overlapping but distinct effects on MFs, dependent on a common IL-4R, with profound changes in the expression of a range of cellular proteins and functions broadly implicated in the regulation of inflammation and repair.

IL13 up-regulates IL4R by binding.
  Evidence (PMID 12704343; Homo sapiens): Both il-4 and il-13 use the IL-4R Chain as a component of their receptors.

IL4R (Interleukin-4 receptor subunit alpha) up-regulates the activity of JAK1 by phosphorylation.
  Evidence (PMID 23124025; Homo sapiens, macrophage): Although the receptor-associated tyrosine kinases Jak2 and Tyk2 are activated after the recruitment of IL-13 to its receptor (containing IL-4R and IL-13R1), IL-4 stimulates Jak1 activation.

IL4R up-regulates the activity of JAK2 by phosphorylation.
  Evidence (PMID 18852293; Homo sapiens, macrophage): Downstream intracellular signaling from the IL-4IL-4Rc complex involves activation of the Jak1 and Jak3 kinases, phosphorylation of the Stat6 transcription factor, and activation of the insulin receptor substrate (IRS)-2 and Dok2-signaling intermediates. IL-13 initially binds to IL-13R1 with intermediate affinity, and then heterodimerizes with IL-4R. The IL-13IL-13R1IL-4R complex activates the Tyk2, Jak2, and Jak1 kinases and Stat6.

IL4R up-regulates JAK1 (indirect).
  Evidence (PMID 7538655; Homo sapiens): We demonstrate that il4r triggering induced the tyrosine phosphorylation of jak3

IL4R up-regulates JAK1 by binding.
  Evidence (PMID 12704343; Homo sapiens, T-lymphocyte, macrophage, monocyte, muscle, lung, smooth muscle): IL-4Rα, γc, and IL-13Rα1 all contain proline-rich box-1 regions that bind jak1, jak3, and tyk2, respectively. Il-4 uses the type ii receptor, and IL-13R1 Binds tyk2. Il-13 results in activation of jak1 and tyk2 in hematopoietic and nonhematopoietic cells.

JAK2 (Tyrosine-protein kinase JAK2) up-regulates JAK2 by phosphorylation at Tyr868 (GSVEMCRyDPLQDNT), Tyr221 (IRAKIQDyHILTRKR), Tyr966 (QICKGMEyLGTKRYI).
  Evidence (PMID 20304997; Homo sapiens, HEK-293 cell): Tyrosines 868, 966, and 972 in the kinase domain of jak2 are autophosphorylated and required for maximal jak2 kinase activity
  Evidence (PMID 15143187; Homo sapiens, HEK-293 cell): Autophosphorylation of jak2 on tyrosines 221 and 570 regulates its activity with phosphorylation of tyrosine 221 increasing kinase activity

JAK2 up-regulates the activity of JAK2 by phosphorylation at Tyr221 (IRAKIQDyHILTRKR), Tyr637 (KFGSLDTyLKKNKNC), Tyr1007 (VLPQDKEyYKVKEPG), Tyr201 (DQTPLAIyNSISYKT), Tyr813 (NSLFTPDyELLTEND), Tyr972 (EYLGTKRyIHRDLAT).
  Evidence (PMID 15143187; Homo sapiens, HEK-293 cell): JAK2 is autophosphorylated on tyrosines 221 and 1007. tyrosines 221 and 570 in JAK2 may serve as regulatory sites in JAK2, with phosphorylation of tyrosine 221 increasing kinase activity and phosphorylation of tyrosine 570 decreasing kinase activity
  Evidence (PMID 19364823; Homo sapiens, HEK-293 cell; 16705160:The effect of Ser523 on Jak2 function was independent of Tyr570-mediated inhibition.): Analysis of in vitro autophosphorylated jak2while cytokine receptor stimulation mediates the phosphorylation of both tyr317 and tyr637, these residues oppositely regulate jak2-dependent signaling: the mutation of tyr317 enhances jak2 function, suggesting a role for the phosphorylation of tyr317 in the inhibition of jak2. Conversely, mutation of tyr637 reduces jak2 signaling, suggesting a role for the phosphorylation of this residue in the activation of jak2.
  Evidence (PMID 9111318; in vitro): Multiple autophosphorylation sites on Jak2, including Y1007 and Y1008. Activation of Jak2 catalytic activity requires phosphorylation of Y1007 in the kinase activation loop.
  Evidence (PMID 17027227; Chlorocebus aethiops, COS-7 cell): Site of Jak2 tyrosine autophosphorylation; namely, tyrosine 201. Jak2 tyrosine residue 201 was the principal mediator of SHP-2 binding as conversion of this tyrosine residue to phenylalanine abolished this interaction
  Evidence (PMID 15121872; Homo sapiens, HEK-293 cell; 16705160:The effect of Ser523 on Jak2 function was independent of Tyr570-mediated inhibition.): Tyrosine 813 is a site of jak2 autophosphorylation critical for activation of jak2 by sh2-b betawe show that phosphorylation of tyrosine 813 is required for the sh2 domain-containing adapter protein sh2-b beta to bind jak2 and to enhance the activity of jak2 and stat5b.
  Evidence (PMID 20304997; Homo sapiens, HEK-293 cell): Tyrosines 868, 966, and 972 in the kinase domain of jak2 are autophosphorylated and required for maximal jak2 kinase activity

JAK2 down-regulates the activity of JAK2 by phosphorylation at Tyr570 (VRREVGDyGQLHETE), Ser523 (GVSDVPTsPTLQRPT).
  Evidence (PMID 15143187; Homo sapiens, HEK-293 cell): JAK2 is autophosphorylated on tyrosines 221 and 1007. tyrosines 221 and 570 in JAK2 may serve as regulatory sites in JAK2, with phosphorylation of tyrosine 221 increasing kinase activity and phosphorylation of tyrosine 570 decreasing kinase activity
  Evidence (PMID 21841788; Homo sapiens): The jak2 jh2 domain functions as a negative regulator and is presumed to be a catalytically inactive pseudokinase, but the mechanism(s) for its inhibition of jak2 remains unknown. Here we show that jh2 is a dual-specificity protein kinase that phosphorylates two negative regulatory sites in jak2: ser523 and tyr570.

JAK2 acts, with unknown effect, on JAK2 by phosphorylation at Tyr1007 (VLPQDKEyYKVKEPG).
  Evidence (PMID 9111318; in vitro): Within the Jak2 kinase domain, there is a region that has considerable sequence homology to the regulatory region of the insulin receptor and contains two tyrosines, Y1007 and Y1008, that are potential regulatory sites. Y1007 and Y1008 are sites of trans- or autophosphorylation in vivo and in in vitro kinase reactions. Mutation of Y1007, or both Y1007 and Y1008, to phenylalanine essentially eliminated kinase activity, whereas mutation of Y1008 to phenylalanine had no detectable effect on kinase activity

JAK2 down-regulates JAK2 by phosphorylation at Tyr317 (TEQDLQLyCDFPNII).
  Evidence (PMID 19364823; Homo sapiens, HEK-293 cell; 16705160:the phosphorylation of Jak2 on Ser523 inhibits Jak2 activity and represents a novel mechanism for the regulation of Jak2-dependent cytokine signaling.): Analysis of in vitro autophosphorylated jak2while cytokine receptor stimulation mediates the phosphorylation of both tyr317 and tyr637, these residues oppositely regulate jak2-dependent signaling: the mutation of tyr317 enhances jak2 function, suggesting a role for the phosphorylation of tyr317 in the inhibition of jak2. Conversely, mutation of tyr637 reduces jak2 signaling, suggesting a role for the phosphorylation of this residue in the activation of jak2.

JAK2 up-regulates the activity of STAT6 by phosphorylation.
  Evidence (PMID 9852261; Homo sapiens): Stat6 activation is mediated through jak1 and jak2 tyrosine kinases.
  Evidence (PMID 18852293; Homo sapiens, macrophage): Downstream intracellular signaling from the IL-4IL-4Rc complex involves activation of the Jak1 and Jak3 kinases, phosphorylation of the Stat6 transcription factor, and activation of the insulin receptor substrate (IRS)-2 and Dok2-signaling intermediates. IL-13 initially binds to IL-13R1 with intermediate affinity, and then heterodimerizes with IL-4R. The IL-13IL-13R1IL-4R complex activates the Tyk2, Jak2, and Jak1 kinases and Stat6.

JAK1 (Tyrosine-protein kinase JAK1) up-regulates the activity of STAT6 by phosphorylation.
  Evidence (PMID 23124025; Homo sapiens, macrophage): IL-4-stimulated Stat6 activation is mediated by Jak1 whereas Tyk2 is required for Stat6 activation in IL-13-treated monocytes
  Evidence (PMID 9852261; Homo sapiens): Stat6 activation is mediated through jak1 and jak2 tyrosine kinases

STAT6 (Signal transducer and activator of transcription 6) down-regulates the activity of PPARG (indirect).
  Evidence (PMID 24948596; Mus musculus): IL-4 was shown to inhibit lipid accumulation in adipose tissue by a mechanism that includes activation of Stat6, which suppresses PPARα transcriptional activity

STAT6 increases the expression of PPARG by transcriptional regulation (indirect).
  Evidence (PMID 20508200; Homo sapiens, macrophage): Phosphorylated STAT6 dimerizes and translocates to the nucleus where it induces the expression of its target genes, including markers (Arg1, Chi3l3, Mrc1, Mgl1, and Retnla) and regulators (Pparalpha, Ppargamma and PGC-1?) of alternative activation.

PPARG (Peroxisome proliferator-activated receptor gamma) up-regulates Adipogenesis (phenotype) (indirect).
  Evidence (PMID 16150867; Mus musculus): Adipocyte differentiation is regulated largely through the actions of the peroxisome proliferator-activated receptor (PPAR) gamma nuclear receptor

Genes: IL13, IL4, IL4R, JAK1, JAK2, PPARG, STAT6